Imazosulfuron
KEGG compound C18443

Properties
* Formula: C14H13ClN6O5S
* Exact mass: 412.0357
* Mol weight: 412.81

Classification
* Pesticides > Pesticides > Herbicides > Sulfonylurea herbicides

Cross-references
* CAS: 122548-33-8
* PubChem: 124489117
* ChEBI: 81751
